Regulog: CelR - Thermotogales
Species: Thermotogales
Database: RegPrecise 3
Biological process: Cellobiose utilization
Effector: Cellobiose
Regulator family: LacI
Regulator type: Transcription factor
Regulation mode: repressor
Genomes: Thermotoga sp. RQ2 (22 genes); Thermotoga maritima MSB8 (21 genes); Thermotoga neapolitana DSM 4359 (13 genes); Fervidobacterium nodosum Rt17-B1 (8 genes); Thermotoga petrophila RKU-1 (13 genes); Thermotoga lettingae TMO (9 genes); Thermotoga naphthophila RKU-10 (13 genes)
Most common sites: ATGTAAACATTTTCAC, ATGAAAACATTTTCAG, GTGAAAACAGTTTCAT, ATGAAAACATTTTCAA, ATGAAAACATTTTCAT, ATGAAAATGTTTTCAT

Regulated gene orthologs, most conserved first:
- celE (Predicted cellobiose ABC transport system, sugar-binding protein): 7 of 7 genomes (TRQ2_1595, TM1223, CTN_1348, Fnod_1553, Tpet_1545, Tlet_1438, Tnap_1569)
- celF (Predicted cellobiose ABC transport system, permease protein 1): 7 of 7 genomes (TRQ2_1596, TM1222, CTN_1349, Fnod_1554, Tpet_1546, Tlet_1439, Tnap_1570)
- celG (Predicted cellobiose ABC transport system, permease protein 2): 7 of 7 genomes (TRQ2_1597, TM1221, CTN_1350, Fnod_1555, Tpet_1547, Tlet_1440, Tnap_1571)
- celK (Predicted cellobiose ABC transport system, ATP-binding protein 1): 7 of 7 genomes (TRQ2_1598, TM1220, CTN_1351, Fnod_1556, Tpet_1548, Tlet_1441, Tnap_1572)
- celL (Predicted cellobiose ABC transport system, ATP-binding protein 2): 7 of 7 genomes (TRQ2_1599, TM1219, CTN_1352, Fnod_1557, Tpet_1549, Tlet_1442, Tnap_1573)
- celR (Predicted regulator of cellobiose and glucan utilization, LacI family): 7 of 7 genomes (TRQ2_1600, TM1218, CTN_1353, Fnod_1559, Tpet_1550, Tlet_1445, Tnap_1574)
- celQ (Putative alpha-glucosidase (EC 3.2.1.-)): 5 of 7 genomes (TRQ2_0623, TM0308, CTN_0380, Tpet_0609, Tnap_0947)
- TM0312 (Predicted dehydrogenase in CelR regulon, COG0673): 5 of 7 genomes (TRQ2_0619, TM0312, CTN_0375, Tpet_0605, Tnap_0951)
- TM0313 (Predicted aldo/keto reductase in CelR regulon, COG4989): 5 of 7 genomes (TRQ2_0618, TM0313, CTN_0374, Tpet_0604, Tnap_0952)
- cbpA (Cellobiose phosphorylase (EC 2.4.1.-)): 5 of 7 genomes (TRQ2_0968, TM1848, CTN_0783, Tpet_0951, Tnap_0603)
- cel12A (cytoplasmic endo-1,4-beta-glucanase (EC 3.2.1.4)): 5 of 7 genomes (TRQ2_1187, TM1524, CTN_1106, Tpet_1268, Tnap_1285)
- cel12B (extracellular endo-1,4-beta-glucanase (EC 3.2.1.4)): 5 of 7 genomes (TRQ2_1188, TM1525, CTN_1107, Tpet_1267, Tnap_1284)
- bglA (Beta-glucosidase A (EC 3.2.1.21)): 4 of 7 genomes (TRQ2_0969, CTN_0782, Tpet_0952, Tnap_0602)
- gloR (Predicted glucose oligosaccharide utilization regulator, LacI family): 2 of 7 genomes (TRQ2_0632, TM0299)
- gloE (Glucose oligosaccharide ABC transport system, sugar-binding protein): 2 of 7 genomes (TRQ2_0631, TM0300)
- gloF (Glucose oligosaccharide ABC transport system, permease protein 1): 2 of 7 genomes (TRQ2_0630, TM0301)
- gloG (Glucose oligosaccharide ABC transport system, permease protein 2): 2 of 7 genomes (TRQ2_0629, TM0302)
- gloK (Glucose oligosaccharide ABC transport system, ATP-binding protein 1): 2 of 7 genomes (TRQ2_0628, TM0303)
- gloL (Glucose oligosaccharide ABC transport system, ATP-binding protein 2): 2 of 7 genomes (TRQ2_0627, TM0304)
- cel74 (extracellular endo-1,4-glucanase): 2 of 7 genomes (TRQ2_0626, TM0305)
- fucA (Alpha-L-fucosidase (EC 3.2.1.51)): 2 of 7 genomes (TRQ2_0625, TM0306)
- fucI (L-fucose isomerase, putative): 2 of 7 genomes (TRQ2_0624, TM0307)
- bglB (beta-galactosidase): 2 of 7 genomes (Fnod_1558, Tlet_1444)
- celH (Endo-1,4-beta-glucanase): 1 of 7 genomes (Fnod_1560)
- manC (Predicted mannobiose phosphorylase): 1 of 7 genomes (Tlet_1437)
- galA (alpha-galactosidase): 1 of 7 genomes (Tlet_1443)
